# Demethylmenaquinol
KEGG compound C19847

Properties:
Formula: C15H16O2(C5H8)n

Reactions:
Demethylmenaquinol + S-Adenosyl-L-methionine <=> Menaquinol + S-Adenosyl-L-homocysteine (R09736, EC 2.1.1.163)
all-trans-Polyprenyl diphosphate + 1,4-Dihydroxy-2-naphthoate <=> Demethylmenaquinol + Diphosphate + CO2 (R10757, EC 2.5.1.74)

Pathways:
Ubiquinone and other terpenoid-quinone biosynthesis (map00130)
Metabolic pathways (map01100)
Biosynthesis of secondary metabolites (map01110)
Biosynthesis of cofactors (map01240)

Modules:
Menaquinone biosynthesis, chorismate (+ polyprenyl-PP) => menaquinol (M00116)

Cross-references:
PubChem: 135626314
